What’s the Mtrr with your grandparents?
What’s the Mtrr with your grandparents?. Eric L. Greer, et al. Cell Metab. ;18(4):457-459. PMC3947785, F1

A) Folate metabolism inthe methionine synthesis pathway. The gene trap discussed in this paper was inserted into an intron in the gene encoding for Methionine Synthase Reductase (MTRR shown in red), which activates Methionine synthase. B) Heterozygous Mtrr mice (shown in red) were crossed with wild-type mice (shown in black) and their progeny were examined for developmental delays and embryonic defects. A consistent percentage of embryos exhibited embryonic defects (shown in blue) for up to four generations, despite being genetically wildtype. Wild-type crosses yielded no defects (right).

Candidate Homo sapiens genes, from OCR of the figure and alias matching: MTRR, F2, F3, MTHFR, MTR
